Pathway figure: Native pheromone-induced GPCR signalling pathways of wild-type and engineered yeast S
Paper: Engineering G protein-coupled receptor signalling in yeast for biotechnological and medical purposes. Bettina Lengger, et al. FEMS Yeast Res. 2020 Feb;20(1):foz087. PMC6977407, F1
Automatic matches of the figure's words to Homo sapiens gene names (unchecked): FZD4, NMUR1, LPAR3, LGR6, MRGPRX3, MRGPRX4, GPR151, OXER1, GPRC6A, MRGPRX1, VN1R17P, GPR166P, GRM1, GRM2, GRM3, GRM4, GRM5, GRM6, GRM7, GRM8, CASR, GABBR1, GABBR2, GPR156, GPR158, GPR179, GPRC5A, GPRC5B, GPRC5C, GPRC5D, PPAT, GPAM, SAT2, SLC38A2, BSND, ARL2BP, ERVK-8, ERVK-10, ERVK-9, ERVK-21, ERVK-18, ERVK-25, ERVK-24, ERVK-19, SULT1E1, MAPK1, MAPK3, MAPK11, MAPK12, MAPK13, MAPK14, MAPK8, MAPK9, MAPK10, FUS

Caption: The native pheromone-induced GPCR signalling pathways of wild-type and engineered yeast S. cerevisiae. (A) The native pheromone-induced signalling pathway mediated by yeast GPCRs, Ste2 and Ste3, in wild-type yeast S. cerevisiae. In the native pathway, the GPCR ligand, α- or a-factor, is bound by Ste2 or Ste3, respectively. This leads to exchange of GDP to GTP on the Gα subunit, Gpa1, of the heterotrimeric G protein, and subsequently dissociation of the Gβ:Gγ dimer, Ste4 and Ste18, from the Gα subunit. Release of Ste4:Ste18 dimer activates an MAP-kinase cascade, targeting the transcription factor Ste12 for phosphorylation, and subsequently translocation to the nucleus and induction of pheromone-responsive genes required for yeast mating. (B) An engineered signalling pathway in yeast expressing a heterologous GPCR (Het. GPCR). In this pathway, all major engineering hotspots of the signalling pathway are numbered and engineering strategy listed. Importantly, when expressing heterologous GPCRs in yeast, the native GPCRs Ste2, Ste3 and Gpr1 are usually deleted to avoid signalling crosstalk. Ultimately, activation of the engineered core pheromone pathway using coupled heterologous GPCRs activates reporter genes most often encoding gene products for growth on selective media or fluorescence read-outs.
